RHEA:16181: 3-methylquercetin 7-O-methyltransferase

Enzyme classification: EC 2.1.1.82, 3-methylquercetin 7-O-methyltransferase
Equation: 3',4',5,7-tetrahydroxy-3-methoxyflavone + S-adenosyl-L-methionine = 3',4',5-trihydroxy-3,7-dimethoxyflavone + S-adenosyl-L-homocysteine + H(+)
Participants:
- 3',4',5,7-tetrahydroxy-3-methoxyflavone [3',4',5-trihydroxy-3-methoxyflavon-7-olate]: CHEBI:57928; formula C16H11O7, charge -1; SMILES COc1c(-c2ccc(O)c(O)c2)oc2cc([O-])cc(O)c2c1=O
- S-adenosyl-L-methionine [S-adenosyl-L-methionine zwitterion]: CHEBI:59789; formula C15H23N6O5S, charge 1; SMILES C[S+](CC[C@H]([NH3+])C(=O)[O-])C[C@H]1O[C@@H](n2cnc3c(N)ncnc32)[C@H](O)[C@@H]1O
- 3',4',5-trihydroxy-3,7-dimethoxyflavone [3',4',5-trihydroxy-3,7-dimethoxyflavone(1−)]: CHEBI:77710; formula C17H13O7, charge -1; SMILES COc1cc([O-])c2c(=O)c(OC)c(-c3ccc(O)c(O)c3)oc2c1
- S-adenosyl-L-homocysteine [S-adenosyl-L-homocysteine zwitterion]: CHEBI:57856; formula C14H20N6O5S, charge 0; SMILES Nc1ncnc2c1ncn2[C@@H]1O[C@H](CSCC[C@H]([NH3+])C(=O)[O-])[C@@H](O)[C@H]1O
- H(+) [hydron]: CHEBI:15378; formula H, charge 1; SMILES [H+]
Reaction SMILES (left to right): COC1=C(C2=CC(O)=C(O)C=C2)OC2=C(C1=O)/C(O)=C\C([O-])=C/2.C[S+](CC[C@H]([NH3+])C(=O)[O-])C[C@H]1O[C@@H](N2C=NC3=C2N=CN=C3N)[C@H](O)[C@@H]1O>>COC1=C(C2=CC(O)=C(O)C=C2)OC2=C(C1=O)/C([O-])=C\C(OC)=C/2.NC1=NC=NC2=C1N=CN2[C@@H]1O[C@H](CSCC[C@H]([NH3+])C(=O)[O-])[C@@H](O)[C@H]1O.[H+]
Status: approved, chemically balanced.
Gene Ontology function: GO:0030757 3-methylquercitin 7-O-methyltransferase activity
Cross-references: MetaCyc 2.1.1.82-RXN; KEGG R05323

Enzymes curated in Swiss-Prot (2 proteins, 2 organisms):
- Solanum habrochaites (Wild tomato) (Lycopersicon hirsutum): MOMT2, Myricetin 7/4'-O-methyltransferase 2 (F2YTN5; physiological direction left-to-right; experimental; PMID:21343428)
- Solanum lycopersicum (Tomato) (Lycopersicon esculentum): MOMT2, Myricetin 7/4'-O-methyltransferase 2 (A0A3Q7GYG2; physiological direction left-to-right; by similarity)

Literature: PMID:3994393, PMID:21343428
